Organism: Schizosaccharomyces pombe
Source: Gene Ontology annotations (PomBase)

Targets (1):
- sre1 (SPBC19C2.09), transcription factor Sre1: target of ubiquitin protein ligase activity, direct assay, PMID 19520858

Protein: hrd1
Regulator gene: SPBC17D11.02c, synviolin family ubiquitin-protein ligase Hrd1
